Possible Homo sapiens genes, matched automatically to the figure's text: GHR, SOCS3, LEPR, LPL, AKT2, WNT10A, SMAD3, IGF2BP3

Caption: Schematic illustrations for potential signaling pathway of IMF deposition in skeletal muscles regulated by GHR and SOCS3. GHR increases the expression of SOCS3. SOCS3 affected adipogenesis by inhibiting the expression of LERP and IRS1, participating in adipocytokine signaling pathway. IGF2BP3 affected insulin signaling pathway by regulating IGFs.
Paper: Analysis of Differentially Expressed Genes and Signaling Pathways Related to Intramuscular Fat Deposition in Skeletal Muscle of Sex-Linked Dwarf Chickens. Yaqiong Ye, et al. Biomed Res Int. 2014;2014:724274. PMC3976829, F4
Pathway figure: Schematic illustrations for potential signaling pathway of IMF deposition in skeletal muscles regulated by GHR and SOCS3
